Receptor: Asic3
Organism: Mus musculus
Protein name: Acid-sensing ion channel 3

Ligands in cell-cell communication lists:
Ren1 (Renin-1): listed by Cain 2020, OmniPath ligrecextra, Skelly 2018